Reaction: 2 formaldehyde (MNXM1364673) + 2 CO2 (MNXM13) + 2 succinate (MNXM25) + Protein lysine (MNXM729237) = 2 2-oxoglutarate (MNXM1368744) + H(+) (MNXM1) + Protein N6,N6-dimethyl-L-lysine (MNXM4089) + 2 O2 (MNXM735438)
Mass and charge balanced.

The same reaction in each source database:
- ModelSEED: 2 O2 + 2 2-Oxoglutarate + Protein N6,N6-dimethyl-L-lysine = 2 CO2 + 2 Succinate + 2 Formaldehyde + Protein lysine

Names: protein-N6,N6-dimethyl-L-lysine,2-oxoglutarate:oxygen oxidoreductase

Source identifiers: ModelSEED rxn39987
MetaNetX MNXR183279
